Organism: Salmonella agona (strain SL483)

Sub-pathway: AMP from ADP
Step 1 of 1: Adenylate kinase, gene adk (SeAg_B0533), UniProt B5EXN0, EC 2.7.4.3
  AMP + ATP = 2 ADP [RHEA:12973]
  Location: Cytoplasm
  Function: Catalyzes the reversible transfer of the terminal phosphate group between ATP and AMP. Plays an important role in cellular energy homeostasis and in adenine nucleotide metabolism.
  Evidence for the pathway: by sequence model

Sub-pathway: AMP from adenine
Step 1 of 1: Adenine phosphoribosyltransferase, gene apt (SeAg_B0527), UniProt B5EXM5, EC 2.4.2.7
  AMP + diphosphate = 5-phospho-alpha-D-ribose 1-diphosphate + adenine [RHEA:16609]
  Location: Cytoplasm
  Function: Catalyzes a salvage reaction resulting in the formation of AMP, that is energically less costly than de novo synthesis.
  Evidence for the pathway: by sequence model

Pathway: AMP biosynthesis via salvage pathway (purine metabolism) in Salmonella agona (strain SL483).
